Organism: Metallosphaera sedula (strain ATCC 51363 / DSM 5348 / JCM 9185 / NBRC 15509 / TH2)

Sub-pathway: (R)-mevalonate from acetyl-CoA
Step 2 of 3: Hydroxymethylglutaryl-CoA synthase, gene Msed_1646, UniProt A4YH99, EC 2.3.3.10
  acetoacetyl-CoA + acetyl-CoA + H2O => (3S)-3-hydroxy-3-methylglutaryl-CoA + CoA + H(+) [RHEA:10188]
  Evidence for the pathway: by sequence model

Pathway: (R)-mevalonate biosynthesis (metabolic intermediate biosynthesis) in Metallosphaera sedula (strain ATCC 51363 / DSM 5348 / JCM 9185 / NBRC 15509 / TH2).
